MNXR204614: reaction in the MetaNetX namespace

Reaction: dimethyl sulfide [side 1] + a 2-demethylmenaquinone [side 2] + H2O [side 1] = 2-demethylmenaquinol-8 [side 2] + dimethyl sulfoxide [side 1]
Not balanced or not checked. Transport between compartments.

The same reaction in each source database:
- VMH DMSORdmq: 2-Demethylmenaquinol 8 [cytosol] + Dimethyl sulfoxide [extracellular] => Water [extracellular] + 2-Demethylmenaquinone 8 [cytosol] + Dimethyl sulfide [extracellular]
- VMH DMSORdmqpp: 2-Demethylmenaquinol 8 [cytosol] + Dimethyl sulfoxide [periplasm] => Water [periplasm] + 2-Demethylmenaquinone 8 [cytosol] + Dimethyl sulfide [periplasm]
